RHEA:55504: drimenol monooxygenase

Enzyme classification: EC 1.14.14.72, drimenol monooxygenase
Equation: (5S,9S,10S)-drim-7-en-11-ol + reduced [NADPH--hemoprotein reductase] + O2 = (5S,10S)-(9R)-7-drimene-11,12-diol + oxidized [NADPH--hemoprotein reductase] + H2O + H(+)
Left side:
- (5S,9S,10S)-drim-7-en-11-ol [drimenol]: CHEBI:61148; formula C15H26O, charge 0; SMILES CC1=CC[C@H]2C(C)(C)CCC[C@]2(C)[C@H]1CO
- reduced [NADPH--hemoprotein reductase]: GENERIC:11964; reactive part FMNH2 (CHEBI:57618)
- O2 [dioxygen]: CHEBI:15379; formula O2, charge 0; SMILES O=O
Right side:
- (5S,10S)-(9R)-7-drimene-11,12-diol [drimendiol]: CHEBI:138971; formula C15H26O2, charge 0; SMILES CC1(C)CCC[C@]2(C)[C@@H](CO)C(CO)=CC[C@@H]12
- oxidized [NADPH--hemoprotein reductase]: GENERIC:11965; reactive part FMN (CHEBI:58210)
- H2O [water]: CHEBI:15377; formula H2O, charge 0; SMILES O
- H(+) [hydron]: CHEBI:15378; formula H, charge 1; SMILES [H+]
Reaction SMILES (left to right): [H][C@@]12CC=C(C)[C@H](CO)[C@@]1(C)CCCC2(C)C.CC1=C(C)C=C2C(=C1)NC1=C(NC(=O)NC1=O)N2C[C@H](O)[C@H](O)[C@H](O)COP(=O)([O-])[O-].O=O>>[H][C@@]12CC=C(CO)[C@H](CO)[C@@]1(C)CCCC2(C)C.CC1=C(C)C=C2C(=C1)/N=C1/C(=O)[N-]C(=O)N=C1N2C[C@H](O)[C@H](O)[C@H](O)COP(=O)([O-])[O-].[H]O[H].[H+]
Status: approved, chemically balanced.
Cross-references: MetaCyc RXN-19012; KEGG R12010

Enzymes curated in Swiss-Prot (1 proteins, 1 organisms):
- Persicaria hydropiper (Marshpepper knotweed) (Polygonum hydropiper): CYP76AJ1, Drimenol monooxygenase (W0FKI0; physiological direction left-to-right; experimental; PMID:28258968)

Literature: PMID:28258968
